Guanylate cyclase activator
KEGG drug group DG03006

[Class]
- Cardiovascular agent

[Members]
- D11051  Vericiguat (JAN/USAN/INN)  <JP/US>
- D09572  Riociguat (JAN/USAN/INN)  <JP/US>
- D07577  Cinaciguat (JAN/INN)
- D11274  Praliciguat (USAN/INN)
- D11475  Olinciguat (USAN/INN)
- D12516  Zagociguat (USAN/INN)
- D13034  Avenciguat (USAN/INN)
